Type: protein
Organism: Homo sapiens

Targets:
[this protein] up-regulates Synaptic_plasticity (phenotype) (indirect). PMID 32503885
[this protein] up-regulates the activity of CASK by binding. PMID 33853164
[this protein] up-regulates the activity of DLG4 by binding. PMID 28381988

Regulator: KIRREL3
Identifier: Q8IZU9
Protein name: Kin of IRRE-like protein 3